LTB4 (made or released through LTA4H)
Organism: Homo sapiens

Receptors in cell-cell communication lists:
- LTB4R (Leukotriene B4 receptor 1): listed by CellChatDB v2; CysLTs signalling; non-protein signaling; PMID 33753496
- LTB4R2 (Leukotriene B4 receptor 2): listed by CellChatDB v2; CysLTs signalling; non-protein signaling; PMID 33753496